Reduced-Rubredoxins (cpd28075) in ModelSEED biochemistry

formula FeR8, charge 2; SMILES *[*][Fe+2]([*]*)([*]*)[*]*

Synonyms: a reduced rubredoxin

MetaCyc Reduced-Rubredoxins

Consumed in:
- 2 H+ + O2- + Reduced-Rubredoxins <=> H2O2 + Oxidized-Rubredoxins (rxn17145, EC 1.15.1.2)
- O2 + 2 H+ + Octane + Reduced-Rubredoxins <=> H2O + 1-Octanol + Oxidized-Rubredoxins (rxn19133, EC 1.14.15.3)
- O2 + 2 H+ + 2,5-Diketocamphane + Reduced-Rubredoxins <=> H2O + 5-Oxo-1,2-campholide + Oxidized-Rubredoxins (rxn19250, EC 1.14.15.2)
- NAD + H+ + 2 Reduced-Rubredoxins <=> NADH + 2 Oxidized-Rubredoxins (rxn20793, EC 1.18.1.1)
- H+ + NAD-P-OR-NOP + 2 Reduced-Rubredoxins <=> NADH-P-OR-NOP + 2 Oxidized-Rubredoxins (rxn20794, EC 1.18.1.4)
- NAD + H+ + Reduced-Rubredoxins <=> NADH + Oxidized-Rubredoxins (rxn28150, EC 1.18.1.1)
- O2 + 2 H+ + Octane + 2 Reduced-Rubredoxins <=> H2O + 1-Octanol + 2 Oxidized-Rubredoxins (rxn43397, EC 1.14.15.3)